MOGS: pathway-derived functional interactions
Reactome functional interaction network. Organism: Homo sapiens.

- MOGS is functionally linked, without direction, to [same reaction] GANAB, PRKCSH.